Reaction: L Glycinylmethionine (MNXM1093070) + H2O (WATER) = glycine (MNXM29) + L-methionine (MNXM738804)
Not balanced or not checked.
Compounds:
- L Glycinylmethionine (MNXM1093070; biggM:glymet)
- H2O (WATER; mnx:WATER), H2O, charge 0, SMILES [H]O[H]
- glycine (MNXM29; chebi:57305), C2H5NO2, charge 0, SMILES [NH3+]CC(=O)[O-]
- L-methionine (MNXM738804; chebi:57844), C5H11NO2S, charge 0, SMILES CSCC[C@H]([NH3+])C(=O)[O-]

The same reaction in each source database:
- BiGG: Glycine + L-Methionine = H2O H2O + L Glycinylmethionine

Names: Aminopeptidase Gly Met

Source identifiers: BiGG AMPTASEGM
MetaNetX MNXR154666
